SB 22489G
Rattus norvegicus, Comparative Toxicogenomics Database, MeSH C108518

SB 22489G binds to protein:
- Htr1b (PMID 11888550)
